phosphoethanolamine N-methyltransferase
EC 2.1.1.103
Class: Transferases > Transferring one-carbon groups > Methyltransferases
Systematic name: S-adenosyl-L-methionine:ethanolamine-phosphate N-methyltransferase
Also called: phosphoethanolamine methyltransferase

Reaction
  S-adenosyl-L-methionine + ethanolamine phosphate = S-adenosyl-L-homocysteine + N-methylethanolamine phosphate

Reactions in KEGG
  S-Adenosyl-L-methionine + N-Methylethanolamine phosphate <=> S-Adenosyl-L-homocysteine + Phosphodimethylethanolamine (R06868)
  S-Adenosyl-L-methionine + Phosphodimethylethanolamine <=> S-Adenosyl-L-homocysteine + Choline phosphate (R06869)
  S-Adenosyl-L-methionine + Ethanolamine phosphate <=> S-Adenosyl-L-homocysteine + N-Methylethanolamine phosphate (R02037)

Substrates
  S-adenosyl-L-methionine; ethanolamine phosphate

Products
  S-adenosyl-L-homocysteine; N-methylethanolamine phosphate

Pathways
  Glycerophospholipid metabolism (map00564)

Comment
  The enzyme may catalyse the transfer of two further methyl groups to the product.

Orthologs
  phosphoethanolamine N-methyltransferase (NMT, K05929): Arabidopsis PMEAMT, AT1G73600, XPL1

History
  EC 2.1.1.103 created 1992

References
  Datko AH and Mudd SH. Enzymes of Phosphatidylcholine Synthesis in Lemna, Soybean, and Carrot. Plant Physiol 88:1338-1348 (1988) PMID:16666464
